Pirin (gene PIR, UniProt O00625, HMDBP11882, locus Xp22.2); also called Probable quercetin 2,3-dioxygenase PIR, Probable quercetinase

Organism: Homo sapiens
EC: 1.13.11.24
Specific function: Possible transcriptional coregulator. May contribute to the regulation of cellular processes via its interaction with BCL3. May be required for efficient terminal myeloid maturation of hematopoietic cells. May play a role in the regulation of cell migration. May promote apoptosis when overexpressed. Has quercetin 2,3-dioxygenase activity (in vitro).
Domains: Pirin (PF02678), Pirin_C (PF05726)

Associated metabolites
Quercetin; Oxygen; 2-(3,4-Dihydroxybenzoyloxy)-4,6-dihydroxybenzoate; Hydrogen Ion

Pathways
quercetin degradation

Gene Ontology
Biological process: monocyte differentiation; transcription from RNA polymerase II promoter
Cellular component: nucleus; cytoplasm
Molecular function: quercetin 2,3-dioxygenase activity; transcription cofactor activity; metal ion binding